Malignant Adrenal Medulla Neoplasm
Organism: Homo sapiens
Source: DisGeNet, disease

Members (21):
BAP1, EGLN1, EGLN2, EPAS1, FH, GDNF, KIF1B, KMT2D, MAX, MDH2, MERTK, MET, MITF, RET, SDHA, SDHAF2, SDHB, SDHC, SDHD, TMEM127, VHL